Reaction: eicosanoyl-CoA (MNXM1103962) + CO2 (MNXM13) + 2 NADP(+) (MNXM5) = octadecanoyl-CoA (MNXM1104352) + malonyl-CoA (MNXM1106093) + 2 NADPH (MNXM738702)
Not balanced or not checked.
Compounds:
- eicosanoyl-CoA (MNXM1103962; chebi:57380), C41H70N7O17P3S, charge -4, SMILES CCCCCCCCCCCCCCCCCCCC(=O)SCCNC(=O)CCNC(=O)[C@H](O)C(C)(C)COP(=O)([O-])OP(=O)([O-])OC[C@H]1O[C@@H](N2C=NC3=C2N=CN=C3N)[C@H](O)[C@@H]1OP(=O)([O-])[O-]
- CO2 (MNXM13; chebi:16526), CO2, charge 0, SMILES O=C=O
- NADP(+) (MNXM5; chebi:58349), C21H25N7O17P3, charge -3, SMILES NC(=O)C1=CC=C[N+]([C@@H]2O[C@H](COP(=O)([O-])OP(=O)([O-])OC[C@H]3O[C@@H](N4C=NC5=C4N=CN=C5N)[C@H](OP(=O)([O-])[O-])[C@@H]3O)[C@@H](O)[C@H]2O)=C1
- octadecanoyl-CoA (MNXM1104352; chebi:57394), C39H66N7O17P3S, charge -4, SMILES CCCCCCCCCCCCCCCCCC(=O)SCCNC(=O)CCNC(=O)[C@H](O)C(C)(C)COP(=O)([O-])OP(=O)([O-])OC[C@H]1O[C@@H](N2C=NC3=C2N=CN=C3N)[C@H](O)[C@@H]1OP(=O)([O-])[O-]
- malonyl-CoA (MNXM1106093; chebi:57384), C24H33N7O19P3S, charge -5, SMILES CC(C)(COP(=O)([O-])OP(=O)([O-])OC[C@H]1O[C@@H](N2C=NC3=C2N=CN=C3N)[C@H](O)[C@@H]1OP(=O)([O-])[O-])[C@@H](O)C(=O)NCCC(=O)NCCSC(=O)CC(=O)[O-]
- NADPH (MNXM738702; chebi:57783), C21H26N7O17P3, charge -4, SMILES NC(=O)C1=CN([C@@H]2O[C@H](COP(=O)([O-])OP(=O)([O-])OC[C@H]3O[C@@H](N4C=NC5=C4N=CN=C5N)[C@H](OP(=O)([O-])[O-])[C@@H]3O)[C@@H](O)[C@H]2O)C=CC1

The same reaction in each source database:
- ModelSEED: 2 NADPH + 2 H+ + Malonyl-CoA + strcoa = 2 NADP + CO2 + Icosanoyl-CoA

Names: Stearoyl-CoA:malonyl-CoA C-acyltransferase (decarboxylating,; oxoacyl- and enoyl-reducing)
EC numbers: 2.3.1.119 (Transferred entry: 1.1.1.330, 1.3.1.93, 2.3.1.199 and 4.2.1.134)
Source identifiers: ModelSEED rxn01592
MetaNetX MNXR134308
